SAFB2 (scaffold attachment factor B2)
Signalling relations curated in SPIKE. Organism: Homo sapiens.

- Upstream: ATM regulates (effect not stated) SAFB2 by phosphorylation. Homolog of Mice gene Safb2 ID 224902 [Matsuoka 2007, PMID 17525332]
- Interacts with: RB1CC1 (IP) [PMID 20562859]; MAP1LC3A [PMID 20562859]; GRB2 (Y2H) [PMID 17145710]; SRPK1 [PMID 19674106]; CHGB (IP) [PMID 16169070]; ESR1 [PMID 12660241]; MAP1LC3B [PMID 20562859]; SAFB2 (IP) [PMID 19674106]; SAFB2 (IP) [PMID 19674106]; RTN3 (IP) [PMID 12660241]